# Glycosylphosphatidylinsitol ethanolamine-phosphate transferase II complex
Organism: Drosophila melanogaster
Complex Portal accession: CPX-2676
Also called: GPI ethanolamine phosphate transferase 2 complex

Ethanolamine phosphate transferase involved in glycosylphosphatidylinositol (GPI)-anchor biosynthesis. Transfers ethanolamine phosphate to the 6-position of the GPI second mannose in Man-Man-Man-(EtNP)Man-GlcN-(acyl)PI, sequentially following the addition of a phosphoethanolamine moiety to the third mannose by GPI-ET-III complex (CPX-2695).

Properties: PIG-F acts to stablize the PIG-G enzyme.

Gene Ontology: CP2 mannose-ethanolamine phosphotransferase activity (GO:0051267); endoplasmic reticulum membrane (GO:0005789)

Components:
- PIG-G (UniProt A1Z705)
- PIG-F (UniProt Q9VW21)

EC: 2
Evidence: biological system reconstruction evidence based on inference from background scientific knowledge used in manual assertion (ECO:0005547)
References: PMID 23250212, PMID 29484956